Transcription factor: Hdac3 (histone deacetylase 3)
Species: Mus musculus
Database: TRRUST v2
Content: regulatory links found by sentence-based text mining and checked by hand

Repressed targets (2):
- Jun (Jun proto-oncogene, AP-1 transcription factor subunit): PMID 17244530
- Nfkbia (nuclear factor of kappa light polypeptide gene enhancer in B cells inhibitor, alpha): PMID 15811852

Targets, direction not stated (5):
- Bcl2l1 (BCL2-like 1): PMID 24675460
- Cdkn1b (cyclin dependent kinase inhibitor 1B): PMID 19332113
- Fos (Fos proto-oncogene, AP-1 transcription factor subunit): PMID 23575859
- Nr4a2 (nuclear receptor subfamily 4, group A, member 2): PMID 23575859
- Phlpp1 (PH domain and leucine rich repeat protein phosphatase 1): PMID 23408427
